L-tyrosine C(3)-methyltransferase
Rhea reaction RHEA:41428

Enzyme classification: EC 2.1.1.304, L-tyrosine C(3)-methyltransferase
Equation: L-tyrosine + S-adenosyl-L-methionine = 3-methyl-L-tyrosine + S-adenosyl-L-homocysteine + H(+)
Participants:
- L-tyrosine [L-tyrosine zwitterion]: CHEBI:58315; formula C9H11NO3, charge 0; SMILES [NH3+][C@@H](Cc1ccc(O)cc1)C(=O)[O-]
- S-adenosyl-L-methionine [S-adenosyl-L-methionine zwitterion]: CHEBI:59789; formula C15H23N6O5S, charge 1; SMILES C[S+](CC[C@H]([NH3+])C(=O)[O-])C[C@H]1O[C@@H](n2cnc3c(N)ncnc32)[C@H](O)[C@@H]1O
- 3-methyl-L-tyrosine [3-methyl-L-tyrosine zwitterion]: CHEBI:78239; formula C10H13NO3, charge 0; SMILES Cc1cc(C[C@H]([NH3+])C(=O)[O-])ccc1O
- S-adenosyl-L-homocysteine [S-adenosyl-L-homocysteine zwitterion]: CHEBI:57856; formula C14H20N6O5S, charge 0; SMILES Nc1ncnc2c1ncn2[C@@H]1O[C@H](CSCC[C@H]([NH3+])C(=O)[O-])[C@@H](O)[C@H]1O
- H(+) [hydron]: CHEBI:15378; formula H, charge 1; SMILES [H+]
Reaction SMILES (left to right): [NH3+][C@@H](CC1=CC=C(O)C=C1)C(=O)[O-].C[S+](CC[C@H]([NH3+])C(=O)[O-])C[C@H]1O[C@@H](N2C=NC3=C2N=CN=C3N)[C@H](O)[C@@H]1O>>CC1=C(O)C=CC(C[C@H]([NH3+])C(=O)[O-])=C1.NC1=NC=NC2=C1N=CN2[C@@H]1O[C@H](CSCC[C@H]([NH3+])C(=O)[O-])[C@@H](O)[C@H]1O.[H+]
Status: approved, chemically balanced.
Cross-references: MetaCyc RXN-15305

Enzymes curated in Swiss-Prot (1 proteins, 1 organisms):
- Streptomyces lavendulae: sfmM2, L-tyrosine C(3)-methyltransferase (B0CN31; curator inference; PMID:22187429)

Literature: PMID:22187429
